Activated PI3Kinase Delta Syndrome—A Multifaceted Disease
Activated PI3Kinase Delta Syndrome—A Multifaceted Disease. Romane Thouenon, et al. Front Pediatr. 2021;9:652405. PMC8267809, F1

Schematic representation of PI3K pathway activation and downstream signaling molecules in B, T, and NK cells.

Candidate Homo sapiens genes, from OCR of the figure and alias matching: IL6R, IL4R, CD19, CD40, BCR, PTEN, IL7R, PDK1, CD28
Candidate Mus musculus genes, from OCR of the figure and alias matching: Cd19, Cd40, Bcr, Pten, Il7r, Pdk1, Cd28
